# (Fuc)1 (Gal)1 (GlcNAc)3 (Man)5
KEGG glycan G12035

Properties
- Mass: 1746.6
- Composition: (Fuc)1 (Gal)1 (GlcNAc)3 (Man)5

Cross-references
- CCSD
- GlyTouCan: G09025ID
- JCGGDB: JCGG-STR015804
